MNXR185196: reaction in the MetaNetX namespace

Reaction: Acyl-PO4-FAKB (MNXM1101049) + Fatty-Acids (MNXM728578) = Fatty-Acid-FAKB (MNXM1101077) + Acyl-Phosphates (MNXM491065)
Not balanced or not checked.

The same reaction in each source database:
- ModelSEED rxn43504: Fatty-Acids + Acyl-PO4-FAKB = Acyl-Phosphates + Fatty-Acid-FAKB
